Pathway figure: Wnt signaling and its implications in the development of prostate cancer
Paper: Dissecting Major Signaling Pathways throughout the Development of Prostate Cancer. Henrique B. da Silva, et al. Prostate Cancer. 2013;2013:920612. PMC3657461, F7
Possible Homo sapiens genes, matched automatically to the figure's text: LRP6, LRP5, GSK3B, CTNNB1, MYC, APC, AR

Caption: The Wnt signaling and its implications in the development of prostate cancer. (a) In an inactive state, the protein β-catenin is sequestered in a complex in the presence of Axin, GSK3β, CK1α, and APC. This complex allows ubiquitination of β-catenin and its subsequent degradation in a proteasome-dependent manner, maintaining this pathway inactive in the absence of Wnt. (b) After binding of Wnt to Frizzled receptor complex (which includes the adaptor molecules LRP5/LRP6), this allows the recruitment of Dishevelled (DVL) and Axin; the recruitment of Axin disrupts the inactivation complex and releases β-catenin, which translocates to the nucleus and functions as a transcription factor, inducing expression of several genes related to proliferation, such as c-myc and cyclin D1. (c) In the PCa environment, β-catenin can combine with AR proteins, whose levels are typically increased in PCa, enhancing their function as transcription factors and leading to increased gene expression of pro-survival and proliferative factors.
